TreR regulon
Geobacillus kaustophilus HTA426, RegPrecise 3

Biological process: Trehalose utilization
Effector: Trehalose-6-phosphate
Regulator family: GntR/Others
Regulator locus tag: GK1745
Regulog: TreR - Bacillales
Regulator type: Transcription factor
Regulation mode: repressor
Size: 3 genes in 1 operons
Method: comparative genomics reconstruction; positions are relative to the first gene's start codon

Regulated operons:
Operon treP-treA-treR
  Sites: AAACTTGTATATACAAGATA at -124 (score 6.8); CAGGTTGTATATACAAGTTT at -95 (score 5.9)
  treP (GK1747): PTS system, trehalose-specific IIB component (EC 2.7.1.69) / PTS system, trehalose-specific IIC component (EC 2.7.1.69)
  treA (GK1746): Trehalose-6-phosphate hydrolase (EC 3.2.1.93)
  treR (GK1745): Trehalose operon transcriptional repressor, GntR family
